Organism: Arabidopsis thaliana
Source: ATRM (Arabidopsis Transcriptional Regulatory Map)

Activated targets (5):
- SUR1 (AT2G20610), Tyrosine transaminase family protein: PMID 17420480
- CYP79B3 (AT2G22330), cytochrome P450, family 79, subfamily B, polypeptide 3: PMID 16740150, 18829985, 15579661
- CYP83B1 (AT4G31500), cytochrome P450, family 83, subfamily B, polypeptide 1: PMID 16740150, 18829985, 15579661
- CYP79B2 (AT4G39950), cytochrome P450, family 79, subfamily B, polypeptide 2: PMID 16740150, 18829985, 15579661
- AT5G05730, anthranilate synthase alpha subunit 1: PMID 9576939, 17461791, 15579661

Regulon: MYB34 regulon
Regulator gene: AT5G60890, myb domain protein 34
